Mbd1 (MGI:MGI:1333811)
Organism: Mus musculus
Type: Gene Ontology causal activity model

Annotated activities:
- Mbd1 has DNA binding [direct assay: PMID 9774669]
- Mbd1 has double-stranded methylated DNA binding [sequence orthology: PMID 11371345]
Other statements:
- Mbd1 (located in chromatin) [direct assay: PMID 9774669]
- Mbd1 (located in cytoplasm) [direct assay: PMID 17546630]
- Mbd1 (located in heterochromatin) [direct assay: PMID 14519686]
- Mbd1 (located in not nucleolus) [direct assay: PMID 17546630]
- Mbd1 (located in nucleus) [direct assay: PMID 9774669]